kynurenate:oxygen oxidoreductase (hydroxylating)
KEGG reaction R03439

## Equation
4-Hydroxy-2-quinolinecarboxylic acid + Oxygen + NADH + H+ <=> 7,8-Dihydro-7,8-dihydroxykynurenate + NAD+

## Compounds
NAD+ (C00003, C21H28N7O14P2)
NADH (C00004, C21H29N7O14P2)
Oxygen (C00007, O2)
H+ (C00080, H)
7,8-Dihydro-7,8-dihydroxykynurenate (C01249, C10H9NO5)
4-Hydroxy-2-quinolinecarboxylic acid (C01717, C10H7NO3)

## Substrate-product pairs
NAD+ / NADH (RC00001)
7,8-Dihydro-7,8-dihydroxykynurenate / 4-Hydroxy-2-quinolinecarboxylic acid (RC00091)

## Pathways
Tryptophan metabolism (map00380)

## Enzymes
kynurenine 7,8-hydroxylase (EC 1.14.99.2)

## Comment
NADPH (see R03440)
